Propham
KEGG compound C18887

Properties
  Formula: C10H13NO2
  Exact mass: 179.0946
  Mol weight: 179.22

Classification
  Pesticides > Pesticides > Herbicides > Carbanilate herbicides

Cross-references
  CAS: 122-42-9
  PubChem: 124489559
  ChEBI: 82035
